Adeno-Associated Virus Genome Interactions Important for Vector Production and Transduction
Adeno-Associated Virus Genome Interactions Important for Vector Production and Transduction. Anna C. Maurer, et al. Hum Gene Ther.  May 2020;31(9-10):499-511. PMC7232694, F2

The cellular path of AAV genome fates and interactions. Schematic representation of (A) the wtAAV infection pathway and (B) the decoupling of this pathway in rAAV vector production and transduction. The AAV gene products are denoted in colors corresponding to . Major steps of the pathway are enumerated in (A) as follows: (1) Entry. (2) Trafficking. (3) Uncoating. (4) Second strand synthesis. (5) Transcriptional activation. (6) Genome replication. (7) Packaging. Diagrams are not to scale and are not exhaustive of the processes involved. For example, transgene expression occurs from monomeric vector genomes in addition to concatemers. (C) Summary of host and helper viral proteins that interact with the AAV genome, arranged by the processes and phases with which they have been identified. Green text indicates factors involved in positive regulation, and red text denotes negative regulators of viral replication or vector transduction. The production phase of this panel employs similar factors as in replication, and thus they were omitted from the production diagram for simplicity; there are no known factors that interact with the AAV genome exclusively in the vector production context. *Factors that interact with the AAV genome in an AdV-dependent manner; †factors that bind the AAV genome as part of a complex with the Rep proteins. AdV, adenovirus.

Automatic matches of the figure's words to Homo sapiens gene names (unchecked): POLN, FKBP2, PCNA, RAD52, SP1, YY1, SETDB1, TLR9
